dolichol and dolichyl phosphate biosynthesis

4 reactions in ModelSEED biochemistry, ordered through shared intermediates.

1. RER2 (rxn25952): 13 Isopentenyldiphosphate + Farnesyldiphosphate => 13 PPi + di-trans, poly-cis-polyprenyl diphosphate (C80). EC 2.5.1.87
2. RXN-9970.c (rxn25953): H2O + di-trans, poly-cis-polyprenyl diphosphate (C80) <=> PPi + di-trans, poly-cis-polyprenol (C80)
3. RXN-9971.c (rxn25954): NADPH + H+ + di-trans, poly-cis-polyprenol (C80) <=> NADP + DOLICHOL. EC 1.3.1.94
4. dolichol phosphokinase (rxn19636): CTP + DOLICHOL <=> H+ + CDP + DOLICHOLP. EC 2.7.1.108; dG'0 -4.1 +/- 0.8 kcal/mol (eQuilibrator)

Classes: Fatty Acid and Lipid Biosynthesis